MNXR180549: JM_Cre_564

Reaction: D-glyceraldehyde 3-phosphate (MNXM1372045) [side 1] + phosphate (MNXM9) [side 2] = D-glyceraldehyde 3-phosphate (MNXM1372045) [side 2] + phosphate (MNXM9) [side 1]
Mass and charge balanced. Transport between compartments.
Compounds:
- D-glyceraldehyde 3-phosphate (MNXM1372045; chebi:59776), C3H5O6P, charge -2, SMILES O=C[C@H](O)COP(=O)([O-])[O-]
- phosphate (MNXM9; chebi:43474), HO4P, charge -2, SMILES [H]OP(=O)([O-])[O-]

The same reaction in each source database:
- ModelSEED rxn34083 (JM_Cre_564): Phosphate [inside] + Glyceraldehyde3-phosphate [outside] = Phosphate [outside] + Glyceraldehyde3-phosphate [inside]
